Organism: Arabidopsis thaliana
EC: 2.1.3.3

Reactions catalysed:
Ornithine + Carbamoyl phosphate => Phosphate + Hydrogen Ion + Citrulline

Enzyme or complex: Ornithine carbamoyltransferase, chloroplastic (OTC, UniProt O50039)